MNXR191603: reaction in the MetaNetX namespace

Reaction: nitric oxide (MNXM1107902) + 2 H2O (WATER) = nitrate (MNXM732398) + 3 e(-) (MNXM861)
Not balanced or not checked.

The same reaction in each source database:
- MetaCyc RXN-15858: nitrate + 4 H+ + 3 E- => nitric oxide + 2 H2O
- ModelSEED rxn43339: 4 H+ + Nitrate + 3 e- = 2 H2O + NO
